A compound

[Properties]
Formula: C25H38O2
Exact mass: 370.2872
Mol weight: 370.57

Name of this compound: Stellatate
KEGG compound C21704
Also called: Stellatic acid

[Cross-references]
PubChem: 350078281
ChEBI: 169999
